Equation: Co(I)-[quaternary-amine-specific corrinoid protein] + L-proline betaine + H(+) = methyl-Co(III)-[quaternary-amine-specific corrinoid protein] + N-methyl-L-proline
Left side:
- Co(I)-[quaternary-amine-specific corrinoid protein]: GENERIC:17694; reactive part Co(+) (CHEBI:85033)
- L-proline betaine: CHEBI:35280; formula C7H13NO2, charge 0; SMILES C[N+]1(C)CCC[C@H]1C(=O)[O-]
- H(+) [hydron]: CHEBI:15378; formula H, charge 1; SMILES [H+]
Right side:
- methyl-Co(III)-[quaternary-amine-specific corrinoid protein]: GENERIC:17695; reactive part methyl-Co(III) (CHEBI:85035)
- N-methyl-L-proline [N-methylproline zwitterion]: CHEBI:133743; formula C6H11NO2, charge 0; SMILES C[NH+]1CCC[C@H]1C(=O)[O-]
Reaction SMILES (left to right): [Co+].C[N+]1(C)CCC[C@H]1C(=O)[O-].[H+]>>C[Co+2].C[NH+]1CCC[C@H]1C(=O)[O-]
Status: approved, chemically balanced.

Enzymes curated in Swiss-Prot (1 proteins, 1 organisms):
- Eubacterium limosum: mtpB (P0DX09; physiological direction left-to-right; experimental; PMID:31341018)

Literature: PMID:31341018

Enzyme classification: EC 2.1.1.388, proline betaine--corrinoid protein Co-methyltransferase
Cross-references: MetaCyc RXN-21062; KEGG R13185
Rhea entry RHEA:75879.
